Organism: Homo sapiens
Source: ICELLNET v2

Ligand -> receptor pairs (+ joins subunits):
- FGA+FGG+FGB -> ITGA2B+ITGB3 (PMID 26867579)
- FGA+FGG+FGB -> ITGB2+ITGAM (PMID 16601240)
- ADAM9 -> ITGAV+ITGB5 (PMID 11162558)
- ADAM9 -> ITGA1+ITGB1 (PMID 15361064)
- ADAM9 -> ITGA3+ITGB1 (PMID 15361064)
- ADAM28 -> ITGA4+ITGB1 (PMID 11724793)
- ADAM17 -> ITGA5+ITGB1 (PMID 14970227)
- ADAM9 -> ITGA6+ITGB1 (PMID 15361064)
- ADAM9 -> ITGAV+ITGB1 (PMID 15361064)
- HSPG2 -> ITGB1+ITGA2 (PMID 15240572)
- LAMA5 -> BCAM (PMID 12244066, 11133776)
- VCAN -> CD44 (PMID 10950950)
- HSPG2 -> COL13A1 (PMID 11956183)
- THBS1 -> SDC4 (PMID 17879962)
- VCAN -> SELL (PMID 10950950)
- VCAN -> SELP (PMID 10950950)

Ligand-side genes: ADAM17 (Disintegrin and metalloproteinase domain-containing protein 17); ADAM28 (Disintegrin and metalloproteinase domain-containing protein 28); ADAM9 (Disintegrin and metalloproteinase domain-containing protein 9); FGA (Fibrinogen alpha chain); FGB (Fibrinogen beta chain); FGG (Fibrinogen gamma chain); HSPG2 (Basement membrane-specific heparan sulfate proteoglycan core protein); LAMA5 (Laminin subunit alpha-5); THBS1 (Thrombospondin-1); VCAN (Versican core protein)
Receptor genes: BCAM (Basal cell adhesion molecule); CD44 (CD44 antigen); COL13A1 (Collagen alpha-1(XIII) chain); ITGA1 (Integrin alpha-1); ITGA2 (Integrin alpha-2); ITGA2B (Integrin alpha-IIb); ITGA3 (Integrin alpha-3); ITGA4 (Integrin alpha-4); ITGA5 (Integrin alpha-5); ITGA6 (Integrin alpha-6); ITGAM (Integrin alpha-M); ITGAV (Integrin alpha-V); ITGB1 (Integrin beta-1); ITGB2 (Integrin beta-2); ITGB3 (Integrin beta-3); ITGB5 (Integrin beta-5); SDC4 (Syndecan-4); SELL (L-selectin); SELP (P-selectin)

Signalling family: ECM interaction